EC 1.1.1.21: aldose reductase (BRENDA) (part 6 of 17)
Reaction: alditol + NAD(P)+ = aldose + NAD(P)H + H+
IC50 in Homo sapiens: 0.000188 mM for [8-[(E)-2-(4-hydroxy-3-methoxyphenyl)ethenyl]-2-oxo-2,3-dihydro-4H-1,4-benzoxazin-4-yl]acetic acid (30°C, pH 6.2) [Chen 2020]; 0.000208 mM for [8-[(E)-2-(4-methoxyphenyl)ethenyl]-2-oxo-2,3-dihydro-4H-1,4-benzoxazin-4-yl]acetic acid (30°C, pH 6.2) [Chen 2020]; 0.00022 mM for [8-[(E)-2-(4-methylphenyl)ethenyl]-2-oxo-2,3-dihydro-4H-1,4-benzoxazin-4-yl]acetic acid (30°C, pH 6.2) [Chen 2020]; 0.000262 mM for [8-[(E)-2-(4-nitrophenyl)ethenyl]-2-oxo-2,3-dihydro-4H-1,4-benzoxazin-4-yl]acetic acid (30°C, pH 6.2) [Chen 2020]; 0.000281 mM for [8-[(E)-2-([1,1'-biphenyl]-4-yl)ethenyl]-2-oxo-2,3-dihydro-4H-1,4-benzoxazin-4-yl]acetic acid (30°C, pH 6.2) [Chen 2020]; 0.000308 mM for [2-oxo-8-[(E)-2-phenylethenyl]-2,3-dihydro-4H-1,4-benzoxazin-4-yl]acetic acid (30°C, pH 6.2) [Chen 2020]; 0.000774 mM for [8-(4-methoxyphenyl)-2-oxo-2,3-dihydro-4H-1,4-benzoxazin-4-yl]acetic acid (30°C, pH 6.2) [Chen 2020]; 0.00105 mM for [8-(4-formylphenyl)-2-oxo-2,3-dihydro-4H-1,4-benzoxazin-4-yl]acetic acid (30°C, pH 6.2) [Chen 2020]; 0.001932 mM for (2-oxo-2,3-dihydro-4H-1,4-benzoxazin-4-yl)acetic acid (30°C, pH 6.2) [Chen 2020]; 0.00334 mM for (2-oxo-8-phenyl-2,3-dihydro-4H-1,4-benzoxazin-4-yl)acetic acid (30°C, pH 6.2) [Chen 2020]; 0.00006 mM for [3-[(E)-2-(4-hydroxyphenyl)ethenyl]-7-methoxy-2-oxoquinoxalin-1(2H)-yl]acetic acid (pH not specified in the publication, temperature not specified in the publication) [Hao 2017]; 0.00009 mM for epalrestat (pH not specified in the publication, temperature not specified in the publication) [Hao 2017]; 0.0001 mM for [3-[(E)-2-(3,4-dihydroxyphenyl)ethenyl]-7-methoxy-2-oxoquinoxalin-1(2H)-yl]acetic acid (pH not specified in the publication, temperature not specified in the publication) [Hao 2017]; 0.0001 mM for [3-[(E)-2-(4-hydroxyphenyl)ethenyl]-6-methoxy-2-oxoquinoxalin-1(2H)-yl]acetic acid (pH not specified in the publication, temperature not specified in the publication) [Hao 2017]; 0.00016 mM for [3-[(E)-2-(3,4-dihydroxyphenyl)ethenyl]-6-methoxy-2-oxoquinoxalin-1(2H)-yl]acetic acid (pH not specified in the publication, temperature not specified in the publication) [Hao 2017]; 0.00017 mM for [7-methoxy-2-oxo-3-(2,4,6-trihydroxyphenyl)quinoxalin-1(2H)-yl]acetic acid (pH not specified in the publication, temperature not specified in the publication) [Hao 2017]; 0.00018 mM for [3-(2,4-dihydroxyphenyl)-7-methoxy-2-oxoquinoxalin-1(2H)-yl]acetic acid (pH not specified in the publication, temperature not specified in the publication) [Hao 2017]
IC50 in Homo sapiens: 0.00019 mM for [3-[(E)-2-(4-hydroxy-3-methoxyphenyl)ethenyl]-6-methoxy-2-oxoquinoxalin-1(2H)-yl]acetic acid (pH not specified in the publication, temperature not specified in the publication) [Hao 2017]; 0.00021 mM for [3-[(E)-2-(4-hydroxy-3-methoxyphenyl)ethenyl]-7-methoxy-2-oxoquinoxalin-1(2H)-yl]acetic acid (pH not specified in the publication, temperature not specified in the publication) [Hao 2017]; 0.00027 mM for [6-methoxy-2-oxo-3-(2,4,6-trihydroxyphenyl)quinoxalin-1(2H)-yl]acetic acid (pH not specified in the publication, temperature not specified in the publication) [Hao 2017]; 0.00051 mM for [3-[2-(4-hydroxyphenyl)ethyl]-7-methoxy-2-oxoquinoxalin-1(2H)-yl]acetic acid (pH not specified in the publication, temperature not specified in the publication) [Hao 2017]; 0.00085 mM for [3-[2-(4-hydroxy-3-methoxyphenyl)ethyl]-7-methoxy-2-oxoquinoxalin-1(2H)-yl]acetic acid (pH not specified in the publication, temperature not specified in the publication) [Hao 2017]; 0.00087 mM for [3-(2,5-dihydroxyphenyl)-7-methoxy-2-oxoquinoxalin-1(2H)-yl]acetic acid (pH not specified in the publication, temperature not specified in the publication) [Hao 2017]; 0.00092 mM for [7-methoxy-2-oxo-3-[(E)-2-phenylethenyl]quinoxalin-1(2H)-yl]acetic acid (pH not specified in the publication, temperature not specified in the publication) [Hao 2017]; 0.00098 mM for [3-[2-(4-hydroxy-3-methoxyphenyl)ethyl]-6-methoxy-2-oxoquinoxalin-1(2H)-yl]acetic acid (pH not specified in the publication, temperature not specified in the publication) [Hao 2017]; 0.00012 mM for [5-(4-chlorophenyl)-3-ethyl-1-oxopyrimido[4,5-c]quinolin-2(1H)-yl]acetic acid (pH 7.5, 25°C) [Crespo 2018]; 0.00019 mM for [5-(4-chlorophenyl)-1-oxo-3-propylpyrimido[4,5-c]quinolin-2(1H)-yl]acetic acid (pH 7.5, 25°C) [Crespo 2018]; 0.0002 mM for [5-(4-bromophenyl)-3-methyl-1-oxopyrimido[4,5-c]quinolin-2(1H)-yl]acetic acid (pH 7.5, 25°C) [Crespo 2018]; 0.00021 mM for [5-(4-chlorophenyl)-3-methyl-1-oxopyrimido[4,5-c]quinolin-2(1H)-yl]acetic acid (pH 7.5, 25°C) [Crespo 2018]; 0.00026 mM for [9-fluoro-5-(4-methoxyphenyl)-3-methyl-1-oxopyrimido[4,5-c]quinolin-2(1H)-yl]acetic acid (pH 7.5, 25°C) [Crespo 2018]; 0.00035 mM for [5-(4-chlorophenyl)-9-fluoro-3-methyl-1-oxopyrimido[4,5-c]quinolin-2(1H)-yl]acetic acid (pH 7.5, 25°C) [Crespo 2018]; 0.00041 mM for [5-(4-chlorophenyl)-3-ethyl-9-fluoro-1-oxopyrimido[4,5-c]quinolin-2(1H)-yl]acetic acid (pH 7.5, 25°C) [Crespo 2018]; 0.00043 mM for (3-methyl-1-oxo-5-phenylpyrimido[4,5-c]quinolin-2(1H)-yl)acetic acid (pH 7.5, 25°C) [Crespo 2018]
IC50 in Homo sapiens: 0.0026 mM for naringenin (pH 6.2, 25°C) [Khan 2020]; 0.000023 mM for 6-chloro-3-(3,5-dihydroxyphenoxy)-2-oxo-1,8-naphthyridine-1(2H)-carboxylic acid (pH not specified in the publication, temperature not specified in the publication) [Hao 2019]; 0.000056 mM for 6-bromo-3-(3,5-dihydroxyphenoxy)-2-oxo-1,8-naphthyridine-1(2H)-carboxylic acid (pH not specified in the publication, temperature not specified in the publication) [Hao 2019]; 0.000087 mM for 3-(3,5-dihydroxyphenoxy)-2-oxo-1,8-naphthyridine-1(2H)-carboxylic acid (pH not specified in the publication, temperature not specified in the publication) [Hao 2019]; 0.000089 mM for epalrestat (pH not specified in the publication, temperature not specified in the publication) [Hao 2019]; 0.00012 mM for 3-(4-hydroxyphenoxy)-2-oxo-1,8-naphthyridine-1(2H)-carboxylic acid (pH not specified in the publication, temperature not specified in the publication) [Hao 2019]; 0.00031 mM for 3-(3,4-dihydroxyphenoxy)-2-oxo-1,8-naphthyridine-1(2H)-carboxylic acid (pH not specified in the publication, temperature not specified in the publication) [Hao 2019]; 0.00086 mM for 2-oxo-3-(3,4,5-trihydroxyphenoxy)-1,8-naphthyridine-1(2H)-carboxylic acid (pH not specified in the publication, temperature not specified in the publication) [Hao 2019]; 0.00236 mM for 3-(3,5-dihydroxy-4-methoxyphenoxy)-2-oxo-1,8-naphthyridine-1(2H)-carboxylic acid (pH not specified in the publication, temperature not specified in the publication) [Hao 2019]; 0.0025 mM for 3-(3-hydroxy-4-methoxyphenoxy)-2-oxo-1,8-naphthyridine-1(2H)-carboxylic acid (pH not specified in the publication, temperature not specified in the publication) [Hao 2019]; 0.00268 mM for 3-(4-methoxyphenoxy)-2-oxo-1,8-naphthyridine-1(2H)-carboxylic acid (pH not specified in the publication, temperature not specified in the publication) [Hao 2019]; 0.00285 mM for 3-(3-hydroxy-5-methoxyphenoxy)-2-oxo-1,8-naphthyridine-1(2H)-carboxylic acid (pH not specified in the publication, temperature not specified in the publication) [Hao 2019]; 0.0043 mM for 3-(3,5-dimethoxyphenoxy)-2-oxo-1,8-naphthyridine-1(2H)-carboxylic acid (pH not specified in the publication, temperature not specified in the publication) [Hao 2019]; 0.00453 mM for 3-(3-hydroxy-4,5-dimethoxyphenoxy)-2-oxo-1,8-naphthyridine-1(2H)-carboxylic acid (pH not specified in the publication, temperature not specified in the publication) [Hao 2019]; 0.00568 mM for 3-(3,4-dimethoxyphenoxy)-2-oxo-1,8-naphthyridine-1(2H)-carboxylic acid (pH not specified in the publication, temperature not specified in the publication) [Hao 2019]
IC50 in Homo sapiens: 0.00757 mM for 2-oxo-3-(3,4,5-trimethoxyphenoxy)-1,8-naphthyridine-1(2H)-carboxylic acid (pH not specified in the publication, temperature not specified in the publication) [Hao 2019]; 0.00857 mM for 2-oxo-3-phenoxy-1,8-naphthyridine-1(2H)-carboxylic acid (pH not specified in the publication, temperature not specified in the publication) [Hao 2019]
KM in Homo sapiens: 0.01-0.015 mM for NADPH [Das 1985]; 0.011 mM for propionaldehyde [Das 1985]; 0.039 mM for Pyridine-3-aldehyde [Das 1985]; 0.51 mM for glyceraldehyde [Das 1985]; 0.62 mM for NADH [Das 1985]; 1.18 mM for D-glucuronate [Das 1985]; 102 mM for ribose [Das 1985]; 142 mM for galactose [Das 1985]; 155 mM for glucose [Das 1985]; 0.0032 mM for NADPH [Tanimoto 1991]; 0.025 mM for DL-glyceraldehyde [Tanimoto 1991, Wermuth 1982b]; 0.25 mM for NADH [Tanimoto 1991]; 5.05 mM for D-glucuronate [Tanimoto 1991]; 6.2 mM for D-xylose [Tanimoto 1991]; 49.3 mM for D-galactose [Tanimoto 1991]; 57.3 mM for D-glucose [Tanimoto 1991]; 0.001 mM for 20alpha-Isocorticosterone (and 20alpha-isocortisol, values below) [Wermuth 1982b]; 0.002 mM for 4-nitrobenzaldehyde [Wermuth 1982b]; 0.003 mM for 4-nitrobenzaldehyde (4-hydroxyphenylglycolaldehyde) [Wermuth 1982b]; 0.01 mM for 4-hydroxyphenylacetaldehyde [Wermuth 1982b]; 0.016 mM for Indole-3-acetaldehyde [Wermuth 1982b]; 0.018 mM for L-glyceraldehyde [Wermuth 1982b]; 0.035 mM for D-glyceraldehyde [Wermuth 1982b]; 5 mM for D-glucuronate [Wermuth 1982b]; 5.1 mM for D-xylose [Wermuth 1982b]; 40 mM for D-galactose [Wermuth 1982b]; 95 mM for D-glucose [Wermuth 1982b]; 100 mM for L-Xylose [Wermuth 1982b]; 0.005 mM for 4-carboxybenzaldehyde [Ansari 1991]; 0.007 mM for p-nitrobenzaldehyde [Ansari 1991]; 0.02 mM for 4-bromobenzaldehyde [Ansari 1991]; 0.025 mM for benzaldehyde [Ansari 1991]; 0.049 mM for NADPH [Ansari 1991]; 0.152 mM for D-glucuronate [Ansari 1991]; 29.77 mM for xylose [Ansari 1991]; 130.2 mM for galactose [Ansari 1991]; 0.02 mM for DL-glyceraldehyde [Bohren 1994]; 7.4 mM for D-xylose [Bohren 1994]; 12 mM for DL-glyceraldehyde (mutant H110Q) [Bohren 1994]; 64 mM for DL-glyceraldehyde (mutant Y48S) [Bohren 1994]; 71 mM for DL-glyceraldehyde (mutant Y48H) [Bohren 1994]; 84 mM for DL-glyceraldehyde (mutant H110A) [Bohren 1994]; 111 mM for L-Xylose [Bohren 1994]; 360 mM for L-Xylose (mutant H110A) [Bohren 1994]; 506 mM for D-Lyxose (mutant H110Q) [Bohren 1994]; 861 mM for D-xylose (mutant H110Q) [Bohren 1994]; 1190 mM for L-Xylose (mutant H110Q) [Bohren 1994]; 1340 mM for D-xylose (mutant H110A) [Bohren 1994]; 2630 mM for D-Lyxose [Bohren 1994]; 2740 mM for D-Lyxose (mutant H110A) [Bohren 1994]; 0.046 mM for DL-glyceraldehyde [Sato 1995]; 0.047 mM for DL-glyceraldehyde (recombinant from E. coli) [Sato 1995]; 4.8 mM for D-glucuronate [Sato 1995]; 6.4 mM for D-glucuronate (recombinant from E. coli) [Sato 1995]; 8.2 mM for D-xylose [Sato 1995]
KM in Homo sapiens: 8.7 mM for D-xylose (recombinant from E. coli) [Sato 1995]; 42.9 mM for D-galactose (recombinant from E. coli) [Sato 1995]; 46.7 mM for D-galactose [Sato 1995]; 86.8 mM for D-glucose [Sato 1995]; 98.1 mM for D-glucose (recombinant from E. coli) [Sato 1995]; 0.004 mM for NADPH (recombinant from baculovirus system in Spodoptera frugiperda cells) [Nishimura 1991]; 0.018 mM for L-glyceraldehyde (recombinant from baculovirus system with Spodoptera frugiperda cells) [Nishimura 1991]; 3.53 mM for D-glucuronate (recombinant from baculovirus system in Spodoptera frugiperda cells) [Nishimura 1991]; 5.04 mM for D-xylose (recombinant fron baculovirus system in Spodoptera frugiperda cells) [Nishimura 1991]; 43.3 mM for D-galactose (recombinant from baculovirus system in Spodoptera frugiperda cells) [Nishimura 1991]; 98.1 mM for D-glucose (recombinant from baculovirus system in Spodoptera frugiperda cells) [Nishimura 1991]; 0.0096 mM for 1-palmitoyl-2-(5-oxovaleryl)sn-glycero-3-phosphocholine (pH 6.0, 30°C) [Srivastava 2004]; kinetics [Balendiran 2005]; 0.092 mM for DL-glyceraldehyde (pH 6.2, 25°C, recombinant enzyme) [Balendiran 2005]; 0.02 mM for DL-glyceraldehyde (pH 7.0, 25°C, recombinant wild-type enzyme) [Bohren 2005]; 0.02 mM for DL-glyceraldehyde (pH 7.0, 25°C, recombinant mutant R293A) [Bohren 2005]; 0.02 mM for DL-glyceraldehyde (pH 7.0, 25°C, recombinant mutant W219A) [Bohren 2005]; 0.02 mM for DL-glyceraldehyde (pH 7.0, 25°C, recombinant mutant W219E) [Bohren 2005]; 0.03 mM for DL-glyceraldehyde (pH 7.0, 25°C, recombinant mutant S226A) [Bohren 2005]; 0.05 mM for DL-glyceraldehyde (pH 7.0, 25°C, recombinant mutant R268A) [Bohren 2005]; 0.11 mM for DL-glyceraldehyde (pH 7.0, 25°C, recombinant mutant S210A) [Bohren 2005]; 0.13 mM for DL-glyceraldehyde (pH 7.0, 25°C, recombinant mutant S214A) [Bohren 2005]; 0.42 mM for DL-glyceraldehyde (pH 7.0, 25°C, recombinant mutant G213S) [Bohren 2005]; 0.5 mM for DL-glyceraldehyde (pH 7.0, 25°C, recombinant mutant DELTA214-219) [Bohren 2005]; 0.6 mM for DL-glyceraldehyde (pH 7.0, 25°C, recombinant mutant C298A) [Bohren 2005]; 3.7 mM for DL-glyceraldehyde (pH 7.0, 25°C, recombinant mutant G213P) [Bohren 2005]; steady-state kinetics [Brownlee 2006]; 0.0973 mM for DL-glyceraldehyde (presence of peroxynitrite, pH 7.0, 37°C) [Kaiserova 2006]; 0.124 mM for DL-glyceraldehyde (pH 7.0, 37°C) [Kaiserova 2006]; 0.1734 mM for DL-glyceraldehyde (presence of dimedone, pH 7.0, 37°C) [Kaiserova 2006]; 0.4287 mM for DL-glyceraldehyde (presence of peroxynitrite and dimedone, pH 7.0, 37°C) [Kaiserova 2006]
KM in Homo sapiens: 0.0002 mM for 5-Pregnene-3beta,20alpha-diol (in 0.1 M potassium phosphate, pH 7.4, at 25°C) [Endo 2009a]; 0.0004 mM for geranylgeraniol (in 0.1 M potassium phosphate, pH 7.4, at 25°C) [Endo 2009a]; 0.0004 mM for 5alpha-pregnan-20alpha-ol-3-one (in 0.1 M potassium phosphate, pH 7.4, at 25°C) [Endo 2009a]; 0.0006 mM for 1-Tetradecanol (in 0.1 M potassium phosphate, pH 7.4, at 25°C) [Endo 2009a]; 0.0007 mM for 1-nonanal (in 0.1 M potassium phosphate, pH 7.4, at 25°C) [Endo 2009a]; 0.0008 mM for 5alpha-pregnane-3beta,20alpha-diol (in 0.1 M potassium phosphate, pH 7.4, at 25°C) [Endo 2009a]; 0.0009 mM for 20alpha-hydroxyprogesterone (in 0.1 M potassium phosphate, pH 7.4, at 25°C) [Endo 2009a]; 0.0009 mM for geranylgeraniol (in 0.1 M potassium phosphate, pH 7.4, at 25°C) [Endo 2009a]; 0.0017 mM for 1-octanal (in 0.1 M potassium phosphate, pH 7.4, at 25°C) [Endo 2009a]; 0.0022 mM for isatin (in 0.1 M potassium phosphate, pH 7.4, at 25°C) [Endo 2009a]; 0.0023 mM for trans,trans-farnesol (in 0.1 M potassium phosphate, pH 7.4, at 25°C) [Endo 2009a]; 0.0026 mM for 1-Dodecanal (in 0.1 M potassium phosphate, pH 7.4, at 25°C) [Endo 2009a]; 0.0027 mM for 1-heptanal (in 0.1 M potassium phosphate, pH 7.4, at 25°C) [Endo 2009a]; 0.0032 mM for 21-Dehydrocortisol (in 0.1 M potassium phosphate, pH 7.4, at 25°C) [Endo 2009a]; 0.0033 mM for trans,trans-farnesol (in 0.1 M potassium phosphate, pH 7.4, at 25°C) [Endo 2009a]; 0.0034 mM for trans-2-nonen-1-al (in 0.1 M potassium phosphate, pH 7.4, at 25°C) [Endo 2009a]; 0.004 mM for trans-2-decen-1-al (in 0.1 M potassium phosphate, pH 7.4, at 25°C) [Endo 2009a]; 0.0044 mM for 1-Decanol (in 0.1 M potassium phosphate, pH 7.4, at 25°C) [Endo 2009a]; 0.0097 mM for benzaldehyde (in 0.1 M potassium phosphate, pH 7.4, at 25°C) [Endo 2009a]; 0.011 mM for 1-nonanol (in 0.1 M potassium phosphate, pH 7.4, at 25°C) [Endo 2009a]; 0.02 mM for nerol (in 0.1 M potassium phosphate, pH 7.4, at 25°C) [Endo 2009a]; 0.025 mM for geraniol (in 0.1 M potassium phosphate, pH 7.4, at 25°C) [Endo 2009a]; 0.028 mM for trans-2-hexen-1-al (in 0.1 M potassium phosphate, pH 7.4, at 25°C) [Endo 2009a]; 0.051 mM for 2,3-Hexanedione (in 0.1 M potassium phosphate, pH 7.4, at 25°C) [Endo 2009a]; 0.056 mM for isocaproaldehyde (in 0.1 M potassium phosphate, pH 7.4, at 25°C) [Endo 2009a]; 0.091 mM for 1-butanal (in 0.1 M potassium phosphate, pH 7.4, at 25°C) [Endo 2009a]; 0.112 mM for 1-hexanal (in 0.1 M potassium phosphate, pH 7.4, at 25°C) [Endo 2009a]
KM in Homo sapiens: 0.129 mM for 3-deoxyglucosone (in 0.1 M potassium phosphate, pH 7.4, at 25°C) [Endo 2009a]; 0.13 mM for Pyridine-3-aldehyde (in 0.1 M potassium phosphate, pH 7.4, at 25°C) [Endo 2009a]; 0.18 mM for 1-Hexanol (in 0.1 M potassium phosphate, pH 7.4, at 25°C) [Endo 2009a]; 0.25 mM for trans-2-buten-1-al (in 0.1 M potassium phosphate, pH 7.4, at 25°C) [Endo 2009a]; 0.3 mM for benzyl alcohol (in 0.1 M potassium phosphate, pH 7.4, at 25°C) [Endo 2009a]; 0.49 mM for Pyridine-3-methanol (in 0.1 M potassium phosphate, pH 7.4, at 25°C) [Endo 2009a]; 0.74 mM for D-lactoaldehyde (in 0.1 M potassium phosphate, pH 7.4, at 25°C) [Endo 2009a]; 11 mM for Glyoxal (in 0.1 M potassium phosphate, pH 7.4, at 25°C) [Endo 2009a]; 21 mM for glycolaldehyde (in 0.1 M potassium phosphate, pH 7.4, at 25°C) [Endo 2009a]; 0.232 mM for NADPH (pH 6.0, 30°C, ALR2) [Muthenna 2009]; 4 mM for L-idose (pH 6.8, 37°C) [Balestri 2015a]; 205 mM for D-glucose (pH 6.8, 37°C) [Balestri 2015a]; the enzyme generates non-hyperbolic kinetics, mimicking a negative cooperative behavior, due to the simultaneous action of two enzyme forms acting on the same substrate. The apparent cooperative behavior of AR acting on glucose and other hexoses and pentoses, but not on tethroses, glyceraldehyde, 4-hydroxynonenal and 4-nitrobenzaldehyde, is generated by a partial nonclassical competitive inhibition exerted by the aldose hemiacetal on the reduction of the free aldehyde, Michaelis-Menten kinetic modelling with substrate L-idose, nonclassical competitive model, detailed overview [Balestri 2015b]; 6 mM for DL-glyceraldehyde (pH 7.0, 25°C, recombinant detagged enzyme) [Ruiz 2013]
kcat in Homo sapiens: 0.183 s-1 for D-glucose [Tanimoto 1991]; 0.233 s-1 for D-galactose [Tanimoto 1991]; 0.431 s-1 for DL-glyceraldehyde [Tanimoto 1991]; 1.7 s-1 for D-xylose [Tanimoto 1991]; 2.3 s-1 for D-glucuronate [Tanimoto 1991]; 0.55 s-1 for D-glyceraldehyde [Wermuth 1982b]; 0.64 s-1 for 20alpha-Isocorticosterone (20alpha-isocortisol) [Wermuth 1982b]; 0.76 s-1 for Phenylglyoxal [Wermuth 1982b]; for DL-glyceraldehyde (turnover number in mol per seconds for several mutants) [Bohren 1994]; 0.418 s-1 for D-glucuronate (recombinant from baculovirus system in Spodoptera frugiperda cells) [Nishimura 1991]; 0.48 s-1 for D-glucose (recombinant from baculovirus system in Spodoptera frugiperda cells) [Nishimura 1991]; 0.525 s-1 for D-galactose (recombinant from baculovirus system in Spodoptera frugiperda cells) [Nishimura 1991]; 0.635 s-1 for D-xylose (recombinant from baculovirus system in Spodoptera frugiperda cells) [Nishimura 1991]; 0.673 s-1 for DL-glyceraldehyde (recombinant from baculovirus system in Spodoptera frugiperda cells) [Nishimura 1991]; 0.61 s-1 for 1-palmitoyl-2-(5-oxovaleryl)sn-glycero-3-phosphocholine (pH 6.0, 30°C) [Srivastava 2004]; 0.76 s-1 for DL-glyceraldehyde (pH 6.2, 25°C, recombinant enzyme) [Balendiran 2005]; 0.09 s-1 for DL-glyceraldehyde (pH 7.0, 25°C, recombinant mutant W219E) [Bohren 2005]; 0.16 s-1 for DL-glyceraldehyde (pH 7.0, 25°C, recombinant mutant R293A) [Bohren 2005]; 0.32 s-1 for DL-glyceraldehyde (pH 7.0, 25°C, recombinant mutant W219A) [Bohren 2005]; 0.38 s-1 for DL-glyceraldehyde (pH 7.0, 25°C, recombinant mutant R268A) [Bohren 2005]; 0.5 s-1 for DL-glyceraldehyde (pH 7.0, 25°C, recombinant wild-type enzyme) [Bohren 2005]; 0.54 s-1 for DL-glyceraldehyde (pH 7.0, 25°C, recombinant mutant S226A) [Bohren 2005]; 2 s-1 for DL-glyceraldehyde (pH 7.0, 25°C, recombinant mutant S210A) [Bohren 2005]; 2.1 s-1 for DL-glyceraldehyde (pH 7.0, 25°C, recombinant mutant S214A) [Bohren 2005]; 2.15 s-1 for DL-glyceraldehyde (pH 7.0, 25°C, recombinant mutant DELTA214-219) [Bohren 2005]; 3.7 s-1 for DL-glyceraldehyde (pH 7.0, 25°C, recombinant mutant G213S) [Bohren 2005]; 4 s-1 for DL-glyceraldehyde (pH 7.0, 25°C, recombinant mutant C298A) [Bohren 2005]; 4.6 s-1 for DL-glyceraldehyde (pH 7.0, 25°C, recombinant mutant G213P) [Bohren 2005]; 0.004 s-1 for 20alpha-hydroxyprogesterone (in 0.1 M potassium phosphate, pH 7.4, at 25°C) [Endo 2009a]; 0.006 s-1 for 5-Pregnene-3beta,20alpha-diol (in 0.1 M potassium phosphate, pH 7.4, at 25°C) [Endo 2009a]
kcat in Homo sapiens: 0.008 s-1 for 5alpha-pregnan-20alpha-ol-3-one (in 0.1 M potassium phosphate, pH 7.4, at 25°C) [Endo 2009a]; 0.012 s-1 for 5alpha-pregnane-3beta,20alpha-diol (in 0.1 M potassium phosphate, pH 7.4, at 25°C) [Endo 2009a]; 0.017 s-1 for 1-Tetradecanol (in 0.1 M potassium phosphate, pH 7.4, at 25°C) [Endo 2009a]; 0.042 s-1 for Pyridine-3-methanol (in 0.1 M potassium phosphate, pH 7.4, at 25°C) [Endo 2009a]; 0.05 s-1 for 1-Decanol (in 0.1 M potassium phosphate, pH 7.4, at 25°C) [Endo 2009a]; 0.065 s-1 for 1-nonanol (in 0.1 M potassium phosphate, pH 7.4, at 25°C) [Endo 2009a]; 0.078 s-1 for geranylgeraniol (in 0.1 M potassium phosphate, pH 7.4, at 25°C) [Endo 2009a]; 0.117 s-1 for nerol (in 0.1 M potassium phosphate, pH 7.4, at 25°C) [Endo 2009a]; 0.155 s-1 for trans,trans-farnesol (in 0.1 M potassium phosphate, pH 7.4, at 25°C) [Endo 2009a]; 0.158 s-1 for 1-Hexanol (in 0.1 M potassium phosphate, pH 7.4, at 25°C) [Endo 2009a]; 0.165 s-1 for geranylgeraniol (in 0.1 M potassium phosphate, pH 7.4, at 25°C) [Endo 2009a]; 0.167 s-1 for benzyl alcohol (in 0.1 M potassium phosphate, pH 7.4, at 25°C) [Endo 2009a]; 0.48 s-1 for 21-Dehydrocortisol (in 0.1 M potassium phosphate, pH 7.4, at 25°C) [Endo 2009a]; 0.5 s-1 for trans,trans-farnesol (in 0.1 M potassium phosphate, pH 7.4, at 25°C) [Endo 2009a]; 0.567 s-1 for geraniol (in 0.1 M potassium phosphate, pH 7.4, at 25°C) [Endo 2009a]; 0.58 s-1 for glycolaldehyde (in 0.1 M potassium phosphate, pH 7.4, at 25°C) [Endo 2009a]; 0.75 s-1 for 3-deoxyglucosone (in 0.1 M potassium phosphate, pH 7.4, at 25°C) [Endo 2009a]; 0.78 s-1 for trans-2-buten-1-al (in 0.1 M potassium phosphate, pH 7.4, at 25°C) [Endo 2009a]; 0.82 s-1 for trans-2-hexen-1-al (in 0.1 M potassium phosphate, pH 7.4, at 25°C) [Endo 2009a]; 1.12 s-1 for isatin (in 0.1 M potassium phosphate, pH 7.4, at 25°C) [Endo 2009a]; 1.12 s-1 for Glyoxal (in 0.1 M potassium phosphate, pH 7.4, at 25°C) [Endo 2009a]; 1.25 s-1 for 1-Dodecanal (in 0.1 M potassium phosphate, pH 7.4, at 25°C) [Endo 2009a]; 1.3 s-1 for 1-butanal (in 0.1 M potassium phosphate, pH 7.4, at 25°C) [Endo 2009a]; 1.32 s-1 for 2,3-Hexanedione (in 0.1 M potassium phosphate, pH 7.4, at 25°C) [Endo 2009a]; 1.34 s-1 for trans-2-nonen-1-al (in 0.1 M potassium phosphate, pH 7.4, at 25°C) [Endo 2009a]; 1.37 s-1 for 1-octanal (in 0.1 M potassium phosphate, pH 7.4, at 25°C) [Endo 2009a]; 1.38 s-1 for 1-nonanal (in 0.1 M potassium phosphate, pH 7.4, at 25°C) [Endo 2009a]; 1.43 s-1 for isocaproaldehyde (in 0.1 M potassium phosphate, pH 7.4, at 25°C) [Endo 2009a]
kcat in Homo sapiens: 1.73 s-1 for benzaldehyde (in 0.1 M potassium phosphate, pH 7.4, at 25°C) [Endo 2009a]; 1.83 s-1 for trans-2-decen-1-al (in 0.1 M potassium phosphate, pH 7.4, at 25°C) [Endo 2009a]; 1.87 s-1 for D-lactoaldehyde (in 0.1 M potassium phosphate, pH 7.4, at 25°C) [Endo 2009a]; 2 s-1 for 1-heptanal (in 0.1 M potassium phosphate, pH 7.4, at 25°C) [Endo 2009a]; 2.37 s-1 for 1-hexanal (in 0.1 M potassium phosphate, pH 7.4, at 25°C) [Endo 2009a]; 2.5 s-1 for Pyridine-3-aldehyde (in 0.1 M potassium phosphate, pH 7.4, at 25°C) [Endo 2009a]; 126 s-1 for D-glucose (pH 6.8, 37°C) [Balestri 2015a]; 143 s-1 for L-idose (pH 6.8, 37°C) [Balestri 2015a]
Specific activity in Homo sapiens: 1.32 µmol/min/mg (purified enzyme, NADPH) [Tanimoto 1991]; 0.475 µmol/min/mg [Wermuth 1982a]; 10.2 µmol/min/mg [O'Brien 1980]; 1.68 µmol/min/mg [Clements 1972]; 7.333 µmol/min/mg (purified enzyme) [Ansari 1991]; 13.6 µmol/min/mg (lens epithelial cell extract) [Srivastava 2005]; enzyme activity, and sorbitol, glucose, and fructose contents in mesangial cell, overview [Drel 2006]; 5.3 µmol/min/mg (purified enzyme, pH 6.8, 37°C) [Balestri 2015a]
Function in Homo sapiens: metabolism (aldose reductase, ALR2, and aldehyde reductase, ALR1, catalyse two following steps in the polyol pathway, overview) [Van Zandt 2009]; metabolism (aldose reductase ALR2 acts in the polyol metabolic pathway) [Koukoulitsa 2010]; metabolism (ALR2 is the first and rate-limiting enzyme in the polyol pathway and reduces glucose to sorbitol utilizing NADPH as a cofactor. Sorbitol is then metabolized to fructose by sorbitol dehydrogenase) [Muthenna 2009]; inverse relationship between RUNX2 activity and AR expression, which is induced by hyperglycemia and supports a role for AR in the suppression of RUNX2 activity under hyperglycemic conditions [D'Souza 2009]; physiological function (the aldose reductase polyol pathway contributes to microvascular complications since the enzyme mediates vascular damage in response to hyperglycemia. Inhibition of AR reverses hyperglycemic suppression of RUNX2, and it also negatively regulates RUNX2-dependent vascular remodeling in an endothelial cell wounded monolayer assay, which is reversed by specific AR inhibition in hyperglycemia. RUNX2 and aldose reductase regulate glucose-activated endothelial cell wound healing) [D'Souza 2009]; physiological function (ALR2 is an enzyme of the polyol pathway, and of primary importance in the development of degenerative complications of diabetes mellitus, through its ability to reduce excess glucose into sorbitol with concomitant conversion of NADPH to NADP+) [Liu 2009]; physiological function (inhibition of aldose reductase prevents growth factor-induced G1-S phase transition through the AKT/phosphoinositide 3-kinase/E2F-1 pathway in colon cancer cells. Inhibition of aldose reductasee prevents EGF- and bFGF-induced DNA binding activity and expression of E2F-1 in colon cancer cells, overview) [Ramana 2010]; metabolism (aldose reductase plays key roles in the polyol pathway) [Kato 2009]; malfunction (enzyme inhibition prevents human colon cancer cell growth in culture as well as in nude mice xenografts. Inhibition of the enzyme also prevents angiogenic factors-induced invasion and migration of human umbilical vein endothelial cells and angiogenic factors-induced secretion/expression of ICAM, VCAM, MMP2, MMP9 and IL-6 in the cells, mechanisms, overview) [Tammali 2011a]; physiological function (the enzyme is involved in oxidative stress signaling, it mediates colon cancer cell growth and proliferation involving angiogenic factors, such as VEGF- and FGF, overview) [Tammali 2011a]

References:
[Das 1985] Das, B.; Srivastava, S.K. Purification and properties of aldose reductase and aldehyde reductase II from human erythrocyte (1985), Arch. Biochem. Biophys., 238, 670-679.
[Tanimoto 1991] Tanimoto, T.; Ohta, M.; Tanaka, A.; Ikemoto, I.; Machida, T. Purification and characterization of human testis aldose and aldehyde reductase (1991), Int. J. Biochem., 23, 421-428.
[Wermuth 1982a] Wermuth, B.; von Wartburg, J.P. Aldose reductase from human tissues (1982), Methods Enzymol., 89, 181-186.
[Wermuth 1982b] Wermuth, B.; Burgisser, H.; Bohren, K.; von Wartburg, J.P. Purification and characterization of human-brain aldose reductase (1982), Eur. J. Biochem., 127, 279-284.
[O'Brien 1980] O'Brien, M.M.; Schofield, P.J. Polyol-pathway enzymes of human brain. Partial purification and properties of aldose reductase and hexonate dehydrogenase (1980), Biochem. J., 187, 21-30.
[Clements 1972] Clements, R.S.; Winegrad, A.I. Purification of alditol: NADP oxidoreductase from human placenta (1972), Biochem. Biophys. Res. Commun., 47, 1473-1479.
[Ansari 1991] Ansari, N.H.; Bhatnagar, A.; Liu, S.; Srivastava, S.K. Purification and characterization of aldose reductase and aldehyde reductase from human kidney (1991), Biochem. Int., 25, 755-765.
[Bohren 1994] Bohren, K.M.; Grimshaw, C.E.; Lai, C.J.; Harrison, D.H.; Ringe, D.; Petsko, G.A.; Gabbay, K.H. Tyrosine-48 is the proton donor and histidine-110 directs substrate stereochemical selectivity in the reduction reaction of human aldose reductase: enzyme kinetics and crystal structure of the Y48H mutant enzyme (1994), Biochemistry, 33, 2021-2032.
[Sato 1995] Sato, S.; Old, S.; Carper, D.; Kador, P.F. Purification and characterization of recombinant human placental and rat lens aldose reductases expressed in Escherichia coli (1995), Adv. Exp. Med. Biol., 5, 259-268.
[Nishimura 1991] Nishimura, C.; Yamaoka, T.; Mizutani, M.; Yamashita, K.; Akera, T.; Tanimoto, T. Purification and characterization of the recombinant human aldose reductase expressed in baculovirus system (1991), Biochim. Biophys. Acta, 1078, 171-178.
[Srivastava 2004] Srivastava, S.; Spite, M.; Trent, J.O.; West, M.B.; Ahmed, Y.; Bhatnagar, A. Aldose reductase-catalyzed reduction of aldehyde phospholipids (2004), J. Biol. Chem., 279, 53395-53406.
[Balendiran 2005] Balendiran, G.K.; Rajkumar, B. Fibrates inhibit aldose reductase activity in the forward and reverse reactions (2005), Biochem. Pharmacol., 70, 1653-1663.
[Bohren 2005] Bohren, K.M.; Brownlee, J.M.; Milne, A.C.; Gabbay, K.H.; Harrison, D.H. The structure of Apo R268A human aldose reductase: Hinges and latches that control the kinetic mechanism (2005), Biochim. Biophys. Acta, 1748, 201-212.
[Brownlee 2006] Brownlee, J.M.; Carlson, E.; Milne, A.C.; Pape, E.; Harrison, D.H. Structural and thermodynamic studies of simple aldose reductase-inhibitor complexes (2006), Bioorg. Chem., 34, 424-444.
[Srivastava 2005] Srivastava, S.; Tammali, R.; Chandra, D.; Greer, D.A.; Ramana, K.V.; Bhatnagar, A.; Srivastava, S.K. Regulation of lens aldose reductase activity by nitric oxide (2005), Exp. Eye Res., 81, 664-672.
[Drel 2006] Drel, V.R.; Pacher, P.; Stevens, M.J.; Obrosova, I.G. Aldose reductase inhibition counteracts nitrosative stress and poly(ADP-ribose) polymerase activation in diabetic rat kidney and high-glucose-exposed human mesangial cells (2006), Free Radic. Biol. Med., 40, 1454-1465.
[Kaiserova 2006] Kaiserova, K.; Srivastava, S.; Hoetker, J.D.; Awe, S.O.; Tang, X.L.; Cai, J.; Bhatnagar, A. Redox activation of aldose reductase in the ischemic heart (2006), J. Biol. Chem., 281, 15110-15120.
[Endo 2009a] Endo, S.; Matsunaga, T.; Mamiya, H.; Ohta, C.; Soda, M.; Kitade, Y.; Tajima, K.; Zhao, H.T.; El-Kabbani, O.; Hara, A. Kinetic studies of AKR1B10, human aldose reductase-like protein: endogenous substrates and inhibition by steroids (2009), Arch. Biochem. Biophys., 487, 1-9.
[Van Zandt 2009] Van Zandt, M.C.; Doan, B.; Sawicki, D.R.; Sredy, J.; Podjarny, A.D. Discovery of [3-(4,5,7-trifluoro-benzothiazol-2-ylmethyl)-pyrrolo[2,3-b]pyridin-1-yl]acetic acids as highly potent and selective inhibitors of aldose reductase for treatment of chronic diabetic complications (2009), Bioorg. Med. Chem. Lett., 19, 2006-2008.
[Koukoulitsa 2010] Koukoulitsa, C.; Bailly, F.; Pegklidou, K.; Demopoulos, V.J.; Cotelle, P. Evaluation of aldose reductase inhibition and docking studies of 6-nitro and 6,6-dinitrorosmarinic acids (2010), Eur. J. Med. Chem., 45, 1663-1666.
[Muthenna 2009] Muthenna, P.; Suryanarayana, P.; Gunda, S.K.; Petrash, J.M.; Reddy, G.B. Inhibition of aldose reductase by dietary antioxidant curcumin: mechanism of inhibition, specificity and significance (2009), FEBS Lett., 583, 3637-3642.
[D'Souza 2009] D'Souza, D.R.; Salib, M.M.; Bennett, J.; Mochin-Peters, M.; Asrani, K.; Goldblum, S.E.; Renoud, K.J.; Shapiro, P.; Passaniti, A. Hyperglycemia regulates RUNX2 activation and cellular wound healing through the aldose reductase polyol pathway (2009), J. Biol. Chem., 284, 17947-17955.
[Liu 2009] Liu, H.Y.; Liu, S.S.; Qin, L.T.; Mo, L.Y. CoMFA and CoMSIA analysis of 2,4-thiazolidinediones derivatives as aldose reductase inhibitors (2009), J. Mol. Model., 15, 837-845.
[Ramana 2010] Ramana, K.V.; Tammali, R.; Srivastava, S.K. Inhibition of aldose reductase prevents growth factor-induced G1-S phase transition through the AKT/phosphoinositide 3-kinase/E2F-1 pathway in human colon cancer cells (2010), Mol. Cancer Ther., 9, 813-824.
[Kato 2009] Kato, A.; Yasuko, H.; Goto, H.; Hollinshead, J.; Nash, R.; Adachi, I. Inhibitory effect of rhetsinine isolated from Evodia rutaecarpa on aldose reductase activity (2009), Phytomedicine, 16, 258-261.
[Tammali 2011a] Tammali, R.; Reddy, A.B.; Srivastava, S.K.; Ramana, K.V. Inhibition of aldose reductase prevents angiogenesis in vitro and in vivo (2011), Angiogenesis, 14, 209-221.
[Balestri 2015a] Balestri, F.; Cappiello, M.; Moschini, R.; Rotondo, R.; Buggiani, I.; Pelosi, P.; Mura, U.; Del-Corso, A. L-Idose: an attractive substrate alternative to D-glucose for measuring aldose reductase activity (2015), Biochem. Biophys. Res. Commun., 456, 891-895.
[Balestri 2015b] Balestri, F.; Cappiello, M.; Moschini, R.; Rotondo, R.; Abate, M.; Del-Corso, A.; Mura, U. Modulation of aldose reductase activity by aldose hemiacetals (2015), Biochim. Biophys. Acta, 1850, 2329-2339.
[Ruiz 2013] Ruiz, F.X.; Cousido-Siah, A.; Mitschler, A.; Farres, J.; Pares, X.; Podjarny, A. X-ray structure of the V301L aldo-keto reductase 1B10 complexed with NADP+ and the potent aldose reductase inhibitor fidarestat: implications for inhibitor binding and selectivity (2013), Chem. Biol. Interact., 202, 178-185.
[Chen 2020] Chen, H.; Zhang, X.; Zhang, X.; Fan, Z.; Liu, W.; Lei, Y.; Zhu, C.; Ma, B. Dihydrobenzoxazinone derivatives as aldose reductase inhibitors with antioxidant activity (2020), Bioorg. Med. Chem., 28, 115699 .
[Hao 2017] Hao, X.; Han, Z.; Li, Y.; Li, C.; Wang, X.; Zhang, X.; Yang, Q.; Ma, B.; Zhu, C. Synthesis and structure-activity relationship studies of phenolic hydroxyl derivatives based on quinoxalinone as aldose reductase inhibitors with antioxidant activity (2017), Bioorg. Med. Chem. Lett., 27, 887-892 .
[Crespo 2018] Crespo, I.; Gimenez-Dejoz, J.; Porte, S.; Cousido-Siah, A.; Mitschler, A.; Podjarny, A.; Pratsinis, H.; Kletsas, D.; Pares, X.; Ruiz, F.X.; Metwally, K.; Farres, J. Design, synthesis, structure-activity relationships and X-ray structural studies of novel 1-oxopyrimido[4,5-c]quinoline-2-acetic acid derivatives as selective and potent inhibitors of human aldose reductase (2018), Eur. J. Med. Chem., 152, 160-174 .
[Khan 2020] Khan, M.S.; Qais, F.A.; Rehman, M.T.; Ismail, M.H.; Alokail, M.S.; Altwaijry, N.; Alafaleq, N.O.; AlAjmi, M.F.; Salem, N.; Alqhatani, R. Mechanistic inhibition of non-enzymatic glycation and aldose reductase activity by naringenin Binding, enzyme kinetics and molecular docking analysis (2020), Int. J. Biol. Macromol., 159, 87-97 .
[Hao 2019] Hao, X.; Qi, G.; Ma, H.; Zhu, C.; Han, Z. Novel 2-phenoxypyrido[3,2-b]pyrazin-3(4H)-one derivatives as potent and selective aldose reductase inhibitors with antioxidant activity (2019), J. Enzyme Inhib. Med. Chem., 34, 1368-1372 .